MNXR97274: Digalatcosyldiacylglycerol 16-carbon delta4-desaturase (18:1(9Z)/16:3(4Z,7Z,10Z))

Reaction: Digalactosyldiacylglycerol (1-(9Z)-octadecenoyl,2-(7Z,10Z)-hexadecadienoyl, 18:1(9Z)/16:2(7Z,10Z)) + an oxidized ferredoxin [iron-sulfur] cluster + O2 + 4 NADPH = Digalactosyldiacylglycerol (1-(9Z)-octadecenoyl,2-(4Z,7Z,10Z)-hexadecatrienoyl, 18:1(9Z)/16:3(4Z,7Z,10Z)) + a reduced ferredoxin [iron-sulfur] cluster + 4 NADP(+) + 2 H2O
Not balanced or not checked.

The same reaction in each source database:
- BiGG DGDGD4DS1819Z1634Z7Z10Z (Digalatcosyldiacylglycerol 16-carbon delta4-desaturase (18:1(9Z)/16:3(4Z,7Z,10Z))): Digalactosyldiacylglycerol (1-(9Z)-octadecenoyl,2-(4Z,7Z,10Z)-hexadecatrienoyl, 18:1(9Z)/16:3(4Z,7Z,10Z)) + Reduced ferredoxin + 2 H2O H2O + 4 Nicotinamide adenine dinucleotide phosphate = Digalactosyldiacylglycerol (1-(9Z)-octadecenoyl,2-(7Z,10Z)-hexadecadienoyl, 18:1(9Z)/16:2(7Z,10Z)) + Oxidized ferredoxin + 4 Nicotinamide adenine dinucleotide phosphate - reduced + O2 O2
- ModelSEED rxn34892 (digalatcosyldiacylglycerol 16-carbon delta4-desaturase (18:1(9Z)/16:3(4Z,7Z,10Z)); R_DGDGD4DS1819Z1634Z7Z10Z): 4 NADPH + O2 + Oxidizedferredoxin + Digalactosyldiacylglycerol (1-(9Z)-octadecenoyl,2-(7Z,10Z)-hexadecadienoyl, 18:1(9Z)/16:2(7Z,10Z)) = 2 H2O + 4 NADP + Reducedferredoxin + Digalactosyldiacylglycerol (1-(9Z)-octadecenoyl,2-(4Z,7Z,10Z)-hexadecatrienoyl, 18:1(9Z)/16:3(4Z,7Z,10Z))
